Organism: Arabidopsis thaliana
Source: PlantGSEA

Genes (105):
- BHLH101 (basic helix-loop-helix (bHLH) DNA-binding superfamily protein)
- ATPK7 (Protein kinase superfamily protein)
- AT1G73120 (F-box/RNI superfamily protein)
- PP2-A8 (phloem protein 2-A8)
- bHLH39 (basic helix-loop-helix (bHLH) DNA-binding superfamily protein)
- MYB72 (myb domain protein 72)
- BAG7 (BCL-2-associated athanogene 7)
- XYL1 (alpha-xylosidase 1)
- AT5G05250 (uncharacterized protein)
- AT2G43610 (Chitinase family protein)
- MYB10 (myb domain protein 10)
- AT3G61930 (uncharacterized protein)
- AT2G42750 (DNAJ heat shock N-terminal domain-containing protein)
- AT1G77280 (kinase with adenine nucleotide alpha hydrolases-like domain-containing protein)
- PRF4 (profilin 4)
- AT4G19370 (chitin synthase, putative (DUF1218))
- AT1G80360 (Pyridoxal phosphate (PLP)-dependent transferases superfamily protein)
- AT2G20030 (RING/U-box superfamily protein)
- BTS (zinc finger protein-like protein)
- PP2-B6 (phloem protein 2-B6)
- ORG1 (OBP3-responsive protein 1)
- AT1G01570 (transferring glycosyl group transferase (DUF604))
- AT2G05830 (NagB/RpiA/CoA transferase-like superfamily protein)
- AT5G25840 (DUF1677 family protein (DUF1677))
- MTK (S-methyl-5-thioribose kinase)
- MTPA2 (metal tolerance protein A2)
- AT5G51160 (Ankyrin repeat family protein)
- AT3G07720 (Galactose oxidase/kelch repeat superfamily protein)
- AT4G24380 (dihydrofolate reductase)
- IREG3 (iron-regulated protein 3)
- PAP7 (purple acid phosphatase 7)
- OPT3 (oligopeptide transporter)
- ATMPK13 (Protein kinase superfamily protein)
- NAS1 (nicotianamine synthase 1)
- AT1G18910 (zinc ion binding protein)
- GulLO2 (D-arabinono-1,4-lactone oxidase family protein)
- AT5G35580 (Protein kinase superfamily protein)
- AT3G11420 (beta-1,3-N-acetylglucosaminyltransferase lunatic protein, putative (DUF604))
- AT4G29780 (nuclease)
- AT1G47400 (uncharacterized protein)
- AT2G45590 (Protein kinase superfamily protein)
- NRAMP4 (natural resistance associated macrophage protein 4)
- UGT72E1 (UDP-glucosyl transferase 72E1)
- ABCB26 (transporter associated with antigen processing protein 1)
- AT5G58510 (Rab3 GTPase-activating protein catalytic protein)
- GATA12 (GATA transcription factor 12)
- AT5G02580 (argininosuccinate lyase)
- AT5G59480 (Haloacid dehalogenase-like hydrolase (HAD) superfamily protein)
- AT5G12010 (nuclease)
- GSTL1 (glutathione transferase lambda 1)
- AT5G06490 (RING/U-box superfamily protein)
- AT4G07820 (CAP (Cysteine-rich secretory proteins, Antigen 5, and Pathogenesis-related 1 protein) superfamily protein)
- AT1G21670 (DPP6 amino-terminal domain protein)
- ACA10 (autoinhibited Ca(2+)-ATPase 10)
- GRF11 (general regulatory factor 11)
- CKX4 (cytokinin oxidase 4)
- AT3G06890 (uncharacterized protein)
- AAO3 (abscisic aldehyde oxidase 3)
- ZIF1 (zinc induced facilitator 1)
- CYP82C4 (cytochrome P450, family 82, subfamily C, polypeptide 4)
- CGLD27 (DUF1230 family protein (DUF1230))
- XTH2 (xyloglucan endotransglucosylase/hydrolase 2)
- BGLU42 (beta glucosidase 42)
- PUB23 (plant U-box 23)
- GUS1 (glucuronidase 1)
- GLP5 (germin-like protein 5)
- BRG3 (SBP (S-ribonuclease binding protein) family protein)
- COPT2 (copper transporter 2)
- AT5G22890 (C2H2 and C2HC zinc fingers superfamily protein)
- MAPKKK16 (mitogen-activated protein kinase kinase kinase 16)
- COBL6 (COBRA-like protein 6 precursor)
- PYE (basic helix-loop-helix (bHLH) DNA-binding superfamily protein)
- GLR1.1 (glutamate receptor 1.1)
- RSW10 (Ribose 5-phosphate isomerase, type A protein)
- AT4G09110 (RING/U-box superfamily protein)
- PAO1 (polyamine oxidase 1)
- BAS (Terpenoid cyclases family protein)
- NET3A (Kinase interacting (KIP1-like) family protein)
- AT5G53590 (SAUR-like auxin-responsive protein family)
- AT3G48450 (RPM1-interacting protein 4 (RIN4) family protein)
- AT3G58060 (Cation efflux family protein)
- AT2G16005 (MD-2-related lipid recognition domain-containing protein)
- FRO3 (ferric reduction oxidase 3)
- HMA3 (heavy metal atpase 3)
- AT3G12900 (2-oxoglutarate (2OG) and Fe(II)-dependent oxygenase superfamily protein)
- CDI (Nucleotide-diphospho-sugar transferases superfamily protein)
- WAKL4 (wall associated kinase-like 4)
- AT5G23170 (Protein kinase superfamily protein)
- WRKY22 (WRKY family transcription factor)
- ZF14 (MATE efflux family protein)
- AT1G01490 (Heavy metal transport/detoxification superfamily protein)
- AT1G60610 (SBP (S-ribonuclease binding protein) family protein)
- UGT75B2 (UDP-glucosyl transferase 75B2)
- AT3G61410 (U-box kinase family protein)
- AT5G38820 (Transmembrane amino acid transporter family protein)
- AT3G56360 (uncharacterized protein)
- HVA22E (HVA22 homologue E)
- CAX4 (cation exchanger 4)
- IREG2 (iron regulated 2)
- MP (Transcriptional factor B3 family protein / auxin-responsive factor AUX/IAA-like protein)
- IRT1 (iron-regulated transporter 1)
- AT5G53850 (haloacid dehalogenase-like hydrolase family protein)
- AT4G10510 (Subtilase family protein)
- AT3G01860 (uncharacterized protein)
- PSF1 (partner of SLD five 1)

Significant up-regulation in ZONE4 of longitudinal  in response to iron-deprivation (Table S2 PubmedID:18436742)

Gene set: DINNENY_ZONE4_FE-DEPRIVATION_UP
Little is known about the way developmental cues affect how cells interpret their environment. We characterized the transcriptional response to high salinity of different cell layers and developmental stages of the Arabidopsis root and found that transcriptional responses are highly constrained by developmental parameters. These transcriptional changes lead to the differential regulation of specific biological functions in subsets of cell layers, several of which correspond to observable physiological changes. We showed that known stress pathways primarily control semiubiquitous responses and used mutants that disrupt epidermal patterning to reveal cell-layer¨Cspecific and inter¨Ccell-layer effects. By performing a similar analysis using iron deprivation, we identified common cell-type¨Cspecific stress responses and revealed the crucial role the environment plays in defining the transcriptional outcome of cell-fate decisions
Authors: Liming Lai and Xijin Ge
Collection: Literature
